Regulon: CelR regulon
Organism: Leuconostoc mesenteroides subsp. mesenteroides ATCC 8293
Source: RegPrecise 3
Regulator type: Transcription factor
Regulation mode: repressor
Size: 6 genes in 1 operons
Method: comparative genomics reconstruction; positions are relative to the first gene's start codon
Biological process: Cellobiose utilization
Effector: CelB, cellobiose-specific PTS component EIIB; HPr, phosphocarrier protein
Regulator family: BglG
Regulator locus tag: LEUM_0929
Regulog: CelR - Lactobacillaceae

Regulated operons:
- bglA-celB-celR-celA-LEUM_0931-celD. Site: TTTCCGCAAGTATGAGGAAA at -83 (score 6.8). Genes: bglA (LEUM_0927): 6-phospho-beta-glucosidase (EC 3.2.1.86); celB (LEUM_0928): Cellobiose-specific PTS, component EIIB; celR (LEUM_0929): Cellobiose utilization transcriptional regulator CelR, BglG family; celA (LEUM_0930): Cellobiose-specific PTS, component EIIA; LEUM_0931: Conserved hypothetical protein; celD (LEUM_0932): Cellobiose-specific PTS, component EIIC.
